Regulon: TreR regulon
Species: Thermoanaerobacter italicus Ab9
Database: RegPrecise 3
Biological process: Trehalose utilization
Effector: Trehalose
Regulator family: LacI
Regulator locus tag: Thit_1687
Regulog: TreR - Thermoanaerobacterales
Regulator type: Transcription factor
Regulation mode: repressor
Size: 5 genes in 2 operons
Method: comparative genomics reconstruction; positions are relative to the first gene's start codon

Regulated operons:
Operon treF-treG-treE-treP
  Site: GATTGTAAGCGCTTACAGTT at -77 (score 6.2)
  treF (Thit_0761): Predicted trehalose utilization ABC transporter, permease protein 1
  treG (Thit_0762): Predicted trehalose utilization ABC transporter, permease protein 2
  treE (Thit_0763): Predicted trehalose utilization ABC transporter, substrate-binding protein
  treP (Thit_0764): Trehalose phosphorylase (EC 2.4.1.64)
Operon treR
  Site: AACTGTAAGCGGTTACAGTA at -41 (score 7.1)
  treR (Thit_0760): Predicted trehalose utilization transcriptional regulator, LacI family
